Module: Pimeloyl-ACP biosynthesis, BioC-BioH pathway, malonyl-ACP => pimeloyl-ACP
KEGG module M00572
Class: Pathway modules > Metabolism of cofactors and vitamins > Cofactor and vitamin metabolism

Reaction steps:
1. Malonyl-[acyl-carrier protein] => Malonyl-[acp] methyl ester. S-Adenosyl-L-methionine + Malonyl-[acyl-carrier protein] <=> S-Adenosyl-L-homocysteine + Malonyl-[acp] methyl ester (R09543, EC 2.1.1.197); catalysed by malonyl-CoA O-methyltransferase (bioC, K02169). Genes: E. coli bioC.
2. Malonyl-[acp] methyl ester => 3-Ketoglutaryl-[acp] methyl ester. Malonyl-[acp] methyl ester + Malonyl-[acyl-carrier protein] <=> 3-Ketoglutaryl-[acp] methyl ester + CO2 + Acyl-carrier protein (R10115, EC 2.3.1.179, 2.3.1.41); catalysed by 3-oxoacyl-[acyl-carrier-protein] synthase I (fabB, K00647), 3-oxoacyl-[acyl-carrier-protein] synthase II (fabF, OXSM, K09458). Genes: human OXSM; budding yeast CEM1; Arabidopsis FAB1, AT2G04540, KASI; E. coli fabB, fabF.
3. 3-Ketoglutaryl-[acp] methyl ester => 3-Hydroxyglutaryl-[acp] methyl ester. 3-Ketoglutaryl-[acp] methyl ester + NADPH + H+ <=> 3-Hydroxyglutaryl-[acp] methyl ester + NADP+ (R10116, EC 1.1.1.100); catalysed by 3-oxoacyl-[acyl-carrier protein] reductase (fabG, OAR1, K00059). Genes: budding yeast OAR1; Arabidopsis AT1G24360, AT3G03980, AT3G04000, AT4G13180, AT5G18210; E. coli fabG.
4. 3-Hydroxyglutaryl-[acp] methyl ester => Enoylglutaryl-[acp] methyl ester. 3-Hydroxyglutaryl-[acp] methyl ester <=> Enoylglutaryl-[acp] methyl ester + H2O (R10117, EC 4.2.1.59); catalysed by 3-hydroxyacyl-[acyl-carrier-protein] dehydratase (fabZ, K02372). Genes: Arabidopsis AT2G22230, AT5G10160; E. coli fabZ.
5. Enoylglutaryl-[acp] methyl ester => Glutaryl-[acp] methyl ester. Enoylglutaryl-[acp] methyl ester + NADPH + H+ <=> Glutaryl-[acp] methyl ester + NADP+ (R10118, EC 1.3.1.10); catalysed by enoyl-[acyl-carrier protein] reductase I (fabI, K00208). Genes: Arabidopsis MOD1; E. coli fabI.
6. Glutaryl-[acp] methyl ester => 3-Ketopimeloyl-[acp] methyl ester. Glutaryl-[acp] methyl ester + Malonyl-[acyl-carrier protein] <=> 3-Ketopimeloyl-[acp] methyl ester + CO2 + Acyl-carrier protein (R10119, EC 2.3.1.179, 2.3.1.41); catalysed by 3-oxoacyl-[acyl-carrier-protein] synthase I (fabB, K00647), 3-oxoacyl-[acyl-carrier-protein] synthase II (fabF, OXSM, K09458). Genes: human OXSM; budding yeast CEM1; Arabidopsis FAB1, AT2G04540, KASI; E. coli fabB, fabF.
7. 3-Ketopimeloyl-[acp] methyl ester => 3-Hydroxypimeloyl-[acp] methyl ester. 3-Ketopimeloyl-[acp] methyl ester + NADPH + H+ <=> 3-Hydroxypimeloyl-[acp] methyl ester + NADP+ (R10120, EC 1.1.1.100); catalysed by 3-oxoacyl-[acyl-carrier protein] reductase (fabG, OAR1, K00059). Genes: budding yeast OAR1; Arabidopsis AT1G24360, AT3G03980, AT3G04000, AT4G13180, AT5G18210; E. coli fabG.
8. 3-Hydroxypimeloyl-[acp] methyl ester => Enoylpimeloyl-[acp] methyl ester. 3-Hydroxypimeloyl-[acp] methyl ester <=> Enoylpimeloyl-[acp] methyl ester + H2O (R10121, EC 4.2.1.59); catalysed by 3-hydroxyacyl-[acyl-carrier-protein] dehydratase (fabZ, K02372). Genes: Arabidopsis AT2G22230, AT5G10160; E. coli fabZ.
9. Enoylpimeloyl-[acp] methyl ester => Pimeloyl-[acyl-carrier protein] methyl ester. Enoylpimeloyl-[acp] methyl ester + NADPH + H+ <=> Pimeloyl-[acyl-carrier protein] methyl ester + NADP+ (R10122, EC 1.3.1.10); catalysed by enoyl-[acyl-carrier protein] reductase I (fabI, K00208). Genes: Arabidopsis MOD1; E. coli fabI.
10. Pimeloyl-[acyl-carrier protein] methyl ester => Pimeloyl-[acyl-carrier protein]. Pimeloyl-[acyl-carrier protein] methyl ester + H2O <=> Pimeloyl-[acyl-carrier protein] + Methanol (R09725, EC 3.1.1.85); catalysed by pimeloyl-[acyl-carrier protein] methyl ester esterase (bioH, K02170), pimeloyl-[acyl-carrier protein] methyl ester esterase (bioG, K09789), pimeloyl-[acyl-carrier protein] methyl ester esterase (bioK, K19560), pimeloyl-[acyl-carrier protein] methyl ester esterase (bioJ, K19561). Genes: E. coli bioH.

Required orthologs, block by block:
1. malonyl-CoA O-methyltransferase (bioC, K02169)
2. 3-oxoacyl-[acyl-carrier-protein] synthase I (fabB, K00647) or 3-oxoacyl-[acyl-carrier-protein] synthase II (fabF, OXSM, K09458)
3. 3-oxoacyl-[acyl-carrier protein] reductase (fabG, OAR1, K00059)
4. 3-hydroxyacyl-[acyl-carrier-protein] dehydratase (fabZ, K02372)
5. enoyl-[acyl-carrier protein] reductase I (fabI, K00208)
6. pimeloyl-[acyl-carrier protein] methyl ester esterase (bioH, K02170) or pimeloyl-[acyl-carrier protein] methyl ester esterase (bioG, K09789) or pimeloyl-[acyl-carrier protein] methyl ester esterase (bioK, K19560) or pimeloyl-[acyl-carrier protein] methyl ester esterase (bioJ, K19561)

Logical definition:
K02169 (K00647,K09458) K00059 K02372 K00208 (K02170,K09789,K19560,K19561)

Organisms with the complete set:
- 1741 genomes: Bacteria 1733, Other 8
- Including Escherichia coli K-12 MG1655

Pathways:
- Biotin metabolism (map00780)
- Metabolic pathways (map01100)
- Biosynthesis of cofactors (map01240)

Reaction modules:
- RM021  Fatty acid synthesis using malonyl-CoA

References:
- Lin S and Cronan JE. Closing in on complete pathways of biotin biosynthesis. Mol Biosyst 7:1811-21 (2011) doi:10.1039/c1mb05022b
- Lin S and Cronan JE. The BioC O-methyltransferase catalyzes methyl esterification of malonyl-acyl carrier protein, an essential step in biotin synthesis. J Biol Chem 287:37010-20 (2012) doi:10.1074/jbc.M112.410290
